A human signalling or metabolic network element (an asterisk marks a variant)

Definition:
TIP60C -| TP53BP1 == H4K20me2

Steps:
Step 1: TIP60C (KAT5+EP400+EPC1+RUVBL1+RUVBL2+ING3+MORF4L1+MBTD1+YEATS4+TRRAP+BRD8+DMAP1+ACTL6A+VPS72+MEAF6+MRGBP+ACTB) inhibits TP53BP1.
Step 2: TP53BP1 forms a complex with H4K20me2 (H4C1, H4C3, H4C11, H4C5, H4C9).

Genes:
  KAT5; histone acetyltransferase KAT5 isoform 2 (GeneID 10524)
  EP400; E1A-binding protein p400 (GeneID 57634)
  EPC1; enhancer of polycomb homolog 1 isoform a (GeneID 80314)
  RUVBL1; ruvB-like 1 isoform 1 (GeneID 8607)
  RUVBL2; ruvB-like 2 isoform 1 (GeneID 10856)
  ING3; inhibitor of growth protein 3 isoform 1 (GeneID 54556)
  MORF4L1; mortality factor 4-like protein 1 isoform 2 (GeneID 10933)
  MBTD1; MBT domain-containing protein 1 (GeneID 54799)
  YEATS4; YEATS domain-containing protein 4 isoform 1 (GeneID 8089)
  TRRAP; transformation/transcription domain-associated protein isoform 1 (GeneID 8295)
  BRD8; bromodomain-containing protein 8 isoform 2 (GeneID 10902)
  DMAP1; DNA methyltransferase 1-associated protein 1 (GeneID 55929)
  ACTL6A; actin-like protein 6A isoform 1 (GeneID 86)
  VPS72; vacuolar protein sorting-associated protein 72 homolog isoform 2 (GeneID 6944)
  MEAF6; chromatin modification-related protein MEAF6 isoform 2 (GeneID 64769)
  MRGBP; MRG/MORF4L-binding protein (GeneID 55257)
  ACTB; actin, cytoplasmic 1 (GeneID 60)
  TP53BP1; TP53-binding protein 1 isoform 3 (GeneID 7158)
  H4C1; histone H4 (GeneID 8359)
  H4C3; histone H4 (GeneID 8364)
  H4C11; histone H4 (GeneID 8363)
  H4C5; histone H4 (GeneID 8367)
  H4C9; histone H4 (GeneID 8294)

Name of this network: Blocking accumulation of TP53BP1 by competing for H4K20me2
KEGG network element N02061, Homo sapiens
Type: Reference

Network maps:
  Double-strand break repair (nt06506)

Pathways:
  Non-homologous end-joining (hsa03450)

References:
  Jacquet K et al. The TIP60 Complex Regulates Bivalent Chromatin Recognition by 53BP1 through Direct H4K20me Binding and H2AK15 Acetylation. Mol Cell 62:409-421 (2016) doi:10.1016/j.molcel.2016.03.031
  Hashemi F et al. Functions of TIP60/NuA4 Complex Subunits in Cell Differentiation. Cells 14:cells14211720 (2025) doi:10.3390/cells14211720
